Curated chemical-gene interactions, Comparative Toxicogenomics Database
Organism: Sus scrofa

Effects on cell and tissue processes:
- [bisphenol A affects amino acid metabolic process] which results in decreased secretion of the compound, in Endometrium, Cells, Cultured, Organoids, Extracellular Fluid (PMID 38848930)
- [Bungarotoxins affects metabolic process] which results in decreased abundance of the compound, in Serum (PMID 34343594)

Compound: Leucine (MeSH D007930)
